Chorismate biosynthesis in Azorhizobium caulinodans (strain ATCC 43989 / DSM 5975 / JCM 20966 / LMG 6465 / NBRC 14845 / NCIMB 13405 / ORS 571)

Class: Metabolic intermediate biosynthesis

Sub-pathway: chorismate from D-erythrose 4-phosphate and phosphoenolpyruvate
Step 3 of 7: 3-dehydroquinate dehydratase, gene aroQ (AZC_3073), UniProt A8IBI0, EC 4.2.1.10
  3-dehydroquinate = 3-dehydroshikimate + H2O [RHEA:21096]
  Function: Catalyzes a trans-dehydration via an enolate intermediate.
  Evidence for the pathway: by sequence model
Step 4 of 7: Shikimate dehydrogenase (NADP(+)), gene aroE (AZC_0003), UniProt A8IFY6, EC 1.1.1.25
  shikimate + NADP(+) = 3-dehydroshikimate + NADPH + H(+) [RHEA:17737]
  Evidence for the pathway: by sequence model
Step 7 of 7: Chorismate synthase, gene aroC (AZC_1749), UniProt A8I4M5, EC 4.2.3.5
  5-O-(1-carboxyvinyl)-3-phosphoshikimate = chorismate + phosphate [RHEA:21020]
  Cofactors: FMNH2
  Evidence for the pathway: by sequence model
